Curated chemical-gene interactions, Comparative Toxicogenomics Database
Organism: Canis lupus familiaris

Effects on cell and tissue processes:
- the compound inhibits the reaction [15-Hydroxy-11 alpha,9 alpha-(epoxymethano)prosta-5,13-dienoic Acid results in increased regulation of blood pressure], in Lung, Blood Vessels (PMID 11334556)
- the compound inhibits the reaction [15-Hydroxy-11 alpha,9 alpha-(epoxymethano)prosta-5,13-dienoic Acid results in increased vasoconstriction], in Pulmonary Artery (PMID 11334556)

Compound: beraprost (MeSH C048081)
